NOA1 (Homo sapiens): relations recorded in Comparative Toxicogenomics Database

NOA1 is affected by all-trans-retinoic acid [PMID 33167477]; auramine O [PMID 28722353]; carbamazepine [PMID 25979313]; diazinon [PMID 22964155]; menadione [PMID 20044591]; paracetamol [PMID 25704631, 26690555, 33387578]; ribonucleotide; tamoxifen [PMID 17283165]; urethane [PMID 28818685]; valproic acid [PMID 25979313].